BMP signaling in the development and regeneration of tooth roots: from mechanisms to applications
BMP signaling in the development and regeneration of tooth roots: from mechanisms to applications. Cangwei Liu, et al. Front Cell Dev Biol. 2023;11:1272201. PMC10540449, F3

The BMP signaling pathway in apical papilla cells during tooth root development. Created with BioRender.com. BMP ligands (such as BMP2/4) bind to BMP receptor type II and BMP receptor type I (BMPR1A/ACVR1) complexes, thus activating canonical and noncanonical BMP signaling and modulating the expression of downstream target genes, including Dspp, Klf4, Dkk1 and Osx. As BMP signaling is blocked by ablation of BMP ligands or BMP receptors, the expressions of WNT antagonists, Dkk1 and Sost, are downregulated, but β-catenin and Ibsp is upregulated. As a result, it specifies the fate of dental pulp and promotes the differentiation of apical papilla cells into odontoblasts. Noggin acts as an extracellular antagonist, suppressing BMP signaling leads to reduced size in the first and second maxillary molars, altered crown patterns, and failed formation of multiple roots.

Automatic matches of the figure's words to Homo sapiens gene names (unchecked): SMAD5, SMAD1, SMAD9, SMAD4, DSPP, DKK1, KLF4, CTNNB1, APC, BMPR1A, ACVR1, GSK3B, IBSP
